Relations of Homo sapiens METTL4 in Comparative Toxicogenomics Database, through Pathway Commons

METTL4 is affected by (-)-epigallocatechin 3-gallate [PMID 22079256]; Zinc deficiency [PMID 22171008]; aflatoxin B1 [PMID 27153756]; aristolochic acid A [PMID 33212167]; butanal [PMID 26079696]; cobalt atom [PMID 32827984]; cyclosporin A [PMID 20106945, 25562108]; dicrotophos [PMID 28302478]; doxorubicin [PMID 34648132]; leflunomide [PMID 28988120]; methylmercury chloride [PMID 28001369]; perfluorohexanesulfonic acid [PMID 25812627]; perfluorononanoic acid [PMID 25812627]; perfluorooctane-1-sulfonic acid [PMID 25812627, 29458080]; perfluorooctanoic acid [PMID 25812627]; potassium chromate [PMID 22079256]; sunitinib [PMID 31533062]; testosterone enanthate [PMID 17440010]; valproic acid [PMID 29154799].